mmu-miR-883b-3p
Mus musculus, miRTarBase

Content: experimentally tested microRNA to target interactions; genes are those of the organism named

Weak evidence from HITS-CLIP, PMID 21258322 (19):
- Adarb2 (adenosine deaminase, RNA-specific, B2)
- Ccdc148 (coiled-coil domain containing 148)
- Ggps1 (geranylgeranyl diphosphate synthase 1)
- Irgm1 (immunity-related GTPase family M member 1)
- Lbh (limb-bud and heart)
- Medag (mesenteric estrogen dependent adipogenesis)
- Nif3l1 (Ngg1 interacting factor 3-like 1 (S. pombe))
- Pnoc (prepronociceptin)
- Rab11fip1 (RAB11 family interacting protein 1 (class I))
- Rad52 (RAD52 homolog, DNA repair protein)
- Rasgrp3 (RAS, guanyl releasing protein 3)
- Rnf139 (ring finger protein 139)
- Rps6kb1 (ribosomal protein S6 kinase B1)
- S1pr5 (sphingosine-1-phosphate receptor 5)
- Spc24 (SPC24, NDC80 kinetochore complex component, homolog (S. cerevisiae))
- Trp53rkb (transformation related protein 53 regulating kinase B)
- Tubal3 (tubulin, alpha-like 3)
- Zfp949 (zinc finger protein 949)
- Zscan12 (zinc finger and SCAN domain containing 12)

Weak evidence from HITS-CLIP, PMID 23142080 (4):
Gab1, Kcnk3, Rbm39, Tsn

Weak evidence from HITS-CLIP, PMID 23597149 (1):
Phactr2

Weak evidence from HITS-CLIP, PMID 25083871 (5):
Abcc9, Epb41, Tbl1xr1, Tes, Zbtb41
